Reaction: a 15-methylhexadecanoyl-[acp] (MNXM1133801) + H2O (WATER) = H(+) (MNXM1) + 15-methylhexadecanoate (MNXM33453) + a soluble [acyl-carrier protein] (MNXM740695)
Mass and charge balanced.
Compounds:
- a 15-methylhexadecanoyl-[acp] (MNXM1133801; metacycM:15-Methylhexadecanoyl-ACPs), C31H57N3O9PS*2, charge -1, SMILES [*]N[C@@H](COP(=O)([O-])OCC(C)(C)[C@@H](O)C(=O)NCCC(=O)NCCSC(=O)CCCCCCCCCCCCCC(C)C)C([*])=O
- H2O (WATER; mnx:WATER), H2O, charge 0, SMILES [H]O[H]
- H(+) (MNXM1; mnx:PROTON), H, charge 1, SMILES [H+]
- 15-methylhexadecanoate (MNXM33453; chebi:70838), C17H33O2, charge -1, SMILES CC(C)CCCCCCCCCCCCCC(=O)[O-]
- a soluble [acyl-carrier protein] (MNXM740695; metacycM:ACP), C14H25N3O8PS*2, charge -1, SMILES [*]N[C@@H](COP(=O)([O-])OCC(C)(C)[C@@H](O)C(=O)NCCC(=O)NCCS)C([*])=O

The same reaction in each source database:
- MetaCyc: a 15-methylhexadecanoyl-[acp] + H2O => 15-methylhexadecanoate + a soluble [acyl-carrier protein] + H+

Names: oleoyl-[acyl-carrier-protein] hydrolase
EC numbers: 3.1.2.14 (oleoyl-[acyl-carrier-protein] hydrolase)
Source identifiers: MetaCyc RXN-21675
MetaNetX MNXR193321
